MNXR114086: (25S)-3-oxocholest-4-en-26-oate:CoA ligase (AMP-forming)

Reaction: diphosphate (MNXM11) + AMP (MNXM728294) + (25S)-3-oxocholest-4-en-26-oyl-CoA (MNXM737007) = ATP (MNXM3) + (25S)-3-oxocholest-4-en-26-oate (MNXM725965) + CoA (MNXM727276)
Mass and charge balanced.
Compounds:
- diphosphate (MNXM11; chebi:33019), HO7P2, charge -3, SMILES [H]OP(=O)([O-])OP(=O)([O-])[O-]
- AMP (MNXM728294; chebi:456215), C10H12N5O7P, charge -2, SMILES NC1=NC=NC2=C1N=CN2[C@@H]1O[C@H](COP(=O)([O-])[O-])[C@@H](O)[C@H]1O
- (25S)-3-oxocholest-4-en-26-oyl-CoA (MNXM737007; chebi:83819), C48H72N7O18P3S, charge -4, SMILES C[C@H](CCC[C@H](C)C(=O)SCCNC(=O)CCNC(=O)[C@H](O)C(C)(C)COP(=O)([O-])OP(=O)([O-])OC[C@H]1O[C@@H](N2C=NC3=C2N=CN=C3N)[C@H](O)[C@@H]1OP(=O)([O-])[O-])[C@H]1CC[C@H]2[C@@H]3CCC4=CC(=O)CC[C@]4(C)[C@H]3CC[C@]12C
- ATP (MNXM3; chebi:30616), C10H12N5O13P3, charge -4, SMILES NC1=NC=NC2=C1N=CN2[C@@H]1O[C@H](COP(=O)([O-])OP(=O)([O-])OP(=O)([O-])[O-])[C@@H](O)[C@H]1O
- (25S)-3-oxocholest-4-en-26-oate (MNXM725965; chebi:71541), C27H41O3, charge -1, SMILES C[C@H](CCC[C@H](C)C(=O)[O-])[C@H]1CC[C@H]2[C@@H]3CCC4=CC(=O)CC[C@]4(C)[C@H]3CC[C@]12C
- CoA (MNXM727276; chebi:57287), C21H32N7O16P3S, charge -4, SMILES CC(C)(COP(=O)([O-])OP(=O)([O-])OC[C@H]1O[C@@H](N2C=NC3=C2N=CN=C3N)[C@H](O)[C@@H]1OP(=O)([O-])[O-])[C@@H](O)C(=O)NCCC(=O)NCCS
EC numbers: 6.2.1.3 (long-chain-fatty-acid--CoA ligase); 6.2.1.42 (3-oxocholest-4-en-26-oate--CoA ligase)

The same reaction in each source database:
- KEGG R10770 ((25S)-3-oxocholest-4-en-26-oate:CoA ligase (AMP-forming)): ATP + Delta4-Dafachronic acid + CoA <=> AMP + Diphosphate + (25S)-3-Oxocholest-4-en-26-oyl-CoA
- MetaCyc RXN-12702: (25S)-3-oxocholest-4-en-26-oate + ATP + coenzyme A => (25S)-3-oxocholest-4-en-26-oyl-CoA + AMP + diphosphate
- Rhea 29291: (25S)-3-oxocholest-4-en-26-oate + ATP + CoA = (25S)-3-oxocholest-4-en-26-oyl-CoA + AMP + diphosphate
- ModelSEED rxn23118 (3-oxocholest-4-en-26-oate:CoA ligase; RXN-12702.c): ATP + CoA + 3-oxocholest-4-en-26-oate = PPi + AMP + H+ + 3-oxocholest-4-en-26-oyl-CoA
